MNXR132951: long-chain-aldehyde dehydrogenase

Reaction: NADH (MNXM10) + (9Z,12Z)-octadecadienoate (MNXM1108069) + 2 H(+) (MNXM1) = a linoleate group (MNXM1105109) + NAD(+) (MNXM8) + H2O (WATER)
Mass and charge balanced.
Compounds:
- NADH (MNXM10; chebi:57945), C21H27N7O14P2, charge -2, SMILES NC(=O)C1=CN([C@@H]2O[C@H](COP(=O)([O-])OP(=O)([O-])OC[C@H]3O[C@@H](N4C=NC5=C4N=CN=C5N)[C@H](O)[C@@H]3O)[C@@H](O)[C@H]2O)C=CC1
- (9Z,12Z)-octadecadienoate (MNXM1108069; chebi:30245), C18H31O2, charge -1, SMILES CCCCC/C=C\C/C=C\CCCCCCCC(=O)[O-]
- H(+) (MNXM1; mnx:PROTON), H, charge 1, SMILES [H+]
- a linoleate group (MNXM1105109; metacycM:CPD-17716), C18H32O, charge 0, SMILES CCCCC/C=C\C/C=C\CCCCCCCC=O
- NAD(+) (MNXM8; chebi:57540), C21H26N7O14P2, charge -1, SMILES NC(=O)C1=CC=C[N+]([C@@H]2O[C@H](COP(=O)([O-])OP(=O)([O-])OC[C@H]3O[C@@H](N4C=NC5=C4N=CN=C5N)[C@H](O)[C@@H]3O)[C@@H](O)[C@H]2O)=C1
- H2O (WATER; mnx:WATER), H2O, charge 0, SMILES [H]O[H]
EC numbers: 1.2.1.48 (long-chain-aldehyde dehydrogenase)

The same reaction in each source database:
- SABIO-RK 6789: NAD+ + H2O + Linoleyl aldehyde = NADH + H+ + Linoleate
